Published model mus_musculus: genome-scale metabolic model of an organism that the file does not name

The model has 2037 reactions, 2110 metabolites and 0 genes. Metabolites by compartment: cytosol 1611, mitochondria 499.
The model file names no subsystems; reactions are grouped by the subsystem or pathway that their identifiers have in BiGG, VMH, KEGG or MetaCyc, so a group may be only a fragment of its pathway.

Subsystems (reactions, genes):
- Reactions with no subsystem: 163, 0
- Purine metabolism: 110, 0
- Pyrimidine metabolism: 89, 0
- Steroid hormone biosynthesis: 73, 0
- Metabolism of xenobiotics by cytochrome P450: 67, 0
- Tyrosine metabolism: 55, 0
- Fatty acid biosynthesis: 53, 0
- Arginine and proline metabolism: 52, 0
- Valine, leucine and isoleucine degradation: 48, 0
- Tryptophan metabolism: 46, 0
- Glycosphingolipid biosynthesis - lacto and neolacto series: 46, 0
- Fatty acid elongation: 43, 0
- Exchange and demand reactions: 39, 0
- Glycerophospholipid metabolism: 39, 0
- Arachidonic acid metabolism: 38, 0
- Aminoacyl-tRNA biosynthesis: 35, 0
- Steroid biosynthesis: 34, 0
- Glycolysis / Gluconeogenesis: 33, 0
- Glycine, serine and threonine metabolism: 33, 0
- Transport: 31, 0
- N-Glycan biosynthesis: 31, 0
- Citrate cycle (TCA cycle): 30, 0
- Sphingolipid metabolism: 30, 0
- Fatty Acid Degradation: 29, 0
- Fructose and mannose metabolism: 25, 0
- Inositol phosphate metabolism: 25, 0
- Porphyrin and chlorophyll metabolism: 24, 0
- Alanine, aspartate and glutamate metabolism: 23, 0
- Glycosphingolipid biosynthesis - ganglio series: 23, 0
- One carbon pool by folate: 22, 0
- Nicotinate and nicotinamide metabolism: 22, 0
- Cysteine and methionine metabolism: 21, 0
- Folate biosynthesis: 21, 0
- Lysine degradation: 21, 0
- Glycerolipid metabolism: 21, 0
- Limonene and pinene degradation: 21, 0
- Galactose metabolism: 20, 0
- Phenylalanine metabolism: 20, 0
- Amino sugar and nucleotide sugar metabolism: 19, 0
- Histidine metabolism: 17, 0
- Glutathione metabolism: 17, 0
- Pentose phosphate pathway: 17, 0
- Biosynthesis of unsaturated fatty acids: 16, 0
- Starch and sucrose metabolism: 15, 0
- Pyruvate metabolism: 15, 0
- Vitamin B6 metabolism: 14, 0
- Glycosaminoglycan degradation: 14, 0
- Primary bile acid biosynthesis: 13, 0
- beta-Alanine metabolism: 12, 0
- Aminobenzoate degradation: 12, 0
- Pantothenate and CoA biosynthesis: 11, 0
- Glycosphingolipid biosynthesis - globo series: 11, 0
- Ubiquinone and other terpenoid-quinone biosynthesis: 10, 0
- Propanoate metabolism: 10, 0
- Butanoate metabolism: 10, 0
- Mucin type O-Glycan biosynthesis: 10, 0
- Glycosylphosphatidylinositol (GPI)-anchor biosynthesis: 10, 0
- Pentose and glucuronate interconversions: 9, 0
- Terpenoid backbone biosynthesis: 9, 0
- Tropane, piperidine and pyridine alkaloid biosynthesis: 9, 0
- Ether lipid metabolism: 9, 0
- Naphthalene degradation: 9, 0
- Caffeine metabolism: 9, 0
- Ascorbate and aldarate metabolism: 8, 0
- Chloroalkane and chloroalkene degradation: 8, 0
- alpha-Linolenic acid metabolism: 8, 0
- Glyoxylate and dicarboxylate metabolism: 7, 0
- Riboflavin metabolism: 7, 0
- Synthesis and degradation of ketone bodies: 7, 0
- Glycosaminoglycan biosynthesis - chondroitin sulfate / dermatan sulfate: 7, 0
- Thiamine metabolism: 6, 0
- Biotin metabolism: 6, 0
- Polycyclic aromatic hydrocarbon degradation: 6, 0
- Linoleic acid metabolism: 6, 0
- Geraniol degradation: 6, 0
- Selenocompound metabolism: 5, 0
- Benzoate degradation: 5, 0
- Lysine biosynthesis: 5, 0
- Lipoic acid metabolism: 5, 0
- Retinol metabolism: 4, 0
- Taurine and hypotaurine metabolism: 4, 0
- Phenylpropanoid biosynthesis: 4, 0
- Dioxin degradation: 4, 0
- Diterpenoid biosynthesis: 4, 0
- Phosphonate and phosphinate metabolism: 3, 0
- Ethylbenzene degradation: 3, 0
- Glycosaminoglycan biosynthesis - heparan sulfate / heparin: 3, 0
- Bisphenol degradation: 3, 0
- Atrazine degradation: 3, 0
- (aminomethyl)phosphonate degradation: 2, 0
- Nitrogen metabolism: 2, 0
- Sulfur metabolism: 2, 0
- Streptomycin biosynthesis: 2, 0
- C5-Branched dibasic acid metabolism: 2, 0
- D-Arginine and D-ornithine metabolism: 2, 0
- Cyanoamino acid metabolism: 2, 0
- Caprolactam degradation: 2, 0
- DDT degradation: 2, 0
- anaerobic aromatic compound degradation (Thauera aromatica): 2, 0
- unsaturated, even numbered fatty acid beta-oxidation: 2, 0
- pyruvate fermentation to acetate and lactate I: 1, 0
- acetyl-CoA biosynthesis II (NADP-dependent pyruvate dehydrogenase): 1, 0
- Valine, leucine and isoleucine biosynthesis: 1, 0
- D-Glutamine and D-glutamate metabolism: 1, 0
- Carbon fixation in photosynthetic organisms: 1, 0
- Steroid degradation: 1, 0
- Isoquinoline alkaloid biosynthesis: 1, 0
- 1,2-propanediol biosynthesis from lactate (engineered): 1, 0
- lactose degradation II: 1, 0
- Peptidoglycan biosynthesis: 1, 0
- Styrene degradation: 1, 0
- rubber biosynthesis: 1, 0
- superpathway of ergosterol biosynthesis I: 1, 0
- Biosynthesis of ansamycins: 1, 0
- Methane metabolism: 1, 0

Biomass reaction Biomass synthesis: 15.55 ATP + 0.033 ATP_biomass + 0.0624 GTP_biomass + 0.0551 CTP_biomass + 0.033 UTP_biomass + 0.0148 dATP_biomass + 0.069 Phosphatidylcholine_biomass + 0.018 Cholesterol_biomass + 0.0099 dGTP_biomass + 0.001 Phosphatidylglycerol_biomass + 0.026 Phosphatidylethanolamine_biomass + 0.0099 dCTP_biomass + 0.0148 dTTP_biomass + 0.008 Sphingomyelin_biomass + 0.279 Amylose_biomass + 0.6 L-Alanyl-tRNA + 0.01 1-Phosphatidyl-D-myo-inositol_biomass + 0.57 L-Lysyl-tRNA + 0.564 L-Leucyl-tRNA + 0.377 L-Arginyl-tRNA(Arg) + 0.322 Glutaminyl-tRNA + 0.538 Glycyl-tRNA(Gly) + 0.138 L-Methionyl-tRNA + 0.43 L-Seryl-tRNA(Ser) + 0.416 L-Valyl-tRNA(Val) + 0.313 L-Prolyl-tRNA(Pro) + 0.003 Phosphatidylserine_biomass + 0.182 L-Tyrosyl-tRNA(Tyr) + 0.143 L-Histidyl-tRNA(His) + 0.386 L-Threonyl-tRNA(Thr) + 0.145 L-Cysteinyl-tRNA(Cys) + 0.324 L-Isoleucyl-tRNA(Ile) + 0.288 L-Asparaginyl-tRNA(Asn) + 0.219 L-Phenylalanyl-tRNA(Phe) + 0.044 L-Tryptophanyl-tRNA(Trp) + 0.003 Cardiolipin_biomass + 0.386 L-Glutamyl-tRNA(Gln) + 0.359 L-Aspartyl-tRNA(Asn) => 15.55 ADP